A compound

Properties:
Formula: Mo
Exact mass: 97.9054
Mol weight: 95.95

Name of this compound: Molybdenum
KEGG compound C00150

Comment:
Molybdenum and molybdenum compounds
Usually existing as molybdate

Cross-references:
CAS: 7439-98-7
PubChem: 3450
ChEBI: 28685
PDB-CCD: MO[PDBj]
NIKKAJI: J53.725J
